# FIS regulon

Organism: Pasteurella multocida subsp. multocida str. Pm70
Source: CollecTF

Activated targets (5):
Operon PM0773 to PM0780
  - PM0773: site GACCAAAAATAAATC at NC_002663.1:914443-914457, Ad-hoc qualitative phenotype observation, DNA-array expression analysis, PMID 20140235; site GATTATATTTTAAAT at NC_002663.1:914567-914581, Ad-hoc qualitative phenotype observation, DNA-array expression analysis, PMID 20140235
  - PM0774
  - PM0778
  - PM0779
  - PM0780

Regulator gene: P57902
